Category: 1-acyl-sn-glycerol-3-phosphate acyltransferase
Organism: Homo sapiens
Source: UniProt family, family

Members (12):
- AGPAT1, AGPAT2, AGPAT3, AGPAT4, AGPAT5, GPAT3, GPAT4, LCLAT1, LPCAT1, LPCAT2, LPCAT4, LPGAT1